# Transferred to 2.4.3.10
EC 2.4.99.22
Class: Transferases > Glycosyltransferases > Transferring other glycosyl groups

## Comment
  Transferred entry: N-acetylglucosaminide alpha-(2,6)-sialyltransferase. Now EC 2.4.3.10, N-acetylglucosaminide alpha-(2,6)-sialyltransferase

## History
  EC 2.4.99.22 created 2020, deleted 2022
